Enzyme: 4-carboxy-3-alkylbut-2-enoyl-[acp] decarboxylase
EC 4.1.1.125
Class: Lyases > Carbon-carbon lyases > Carboxy-lyases
Systematic name: 4-carboxy-3-alkylbut-2-enoyl-[acyl-carrier protein] carboxy-lyase
Also called: aprG (gene name); corG (gene name); pedI (gene name); mupK (gene name); 3-carboxymethyl-alk-2-enyl-[acyl-carrier protein] decarboxylase

## Reaction
  a 4-carboxy-3-alkylbut-2-enoyl-[acp] = a 3-alkylbut-2-enoyl-[acp] + CO2

## Reactions in KEGG
  4-Carboxy-3-alkylbut-2-enoyl-[acyl-carrier protein] <=> 3-Alkylbut-2-enoyl-[acyl-carrier protein] + CO2 (R13225)

## Substrates
  4-carboxy-3-alkylbut-2-enoyl-[acp]

## Products
  3-alkylbut-2-enoyl-[acp]; CO2

## Comment
  This family of enzymes participates in a process that introduces a methyl branch into nascent polyketide products. The process begins with EC 4.1.1.124, malonyl-[acp] decarboxylase, which converts the common extender unit malonyl-[acp] to acetyl-[acp]. The enzyme is a mutated form of a ketosynthase enzyme, in which a Cys residue in the active site is modified to a Ser residue, leaving the decarboxylase function intact, but nulifying the ability of the enzyme to form a carbon-carbon bond. Next, EC 2.3.3.22, 3-carboxymethyl-3-hydroxy-acyl-[acp] synthase, utilizes the acetyl group to introduce the branch at the beta position of 3-oxoacyl intermediates attached to a polyketide synthase, forming a 3-hydroxy-3-carboxymethyl intermediate. This is followed by dehydration catalysed by EC 4.2.1.181, 3-carboxymethyl-3-hydroxy-acyl-[acp] dehydratase (often referred to as an ECH1 domain), leaving a 3-carboxymethyl group and forming a double bond between the alpha and beta carbons. The process concludes with decarboxylation catalysed by EC 4.1.1.125, 4-carboxy-3-alkylbut-2-enoyl-[acp] decarboxylase (often referred to as an ECH2 domain), leaving a methyl branch at the beta carbon. The enzymes are usually encoded by a cluster of genes referred to as an "HMGS cassette", based on the similarity of the key enzyme to EC 2.3.3.10, hydroxymethylglutaryl-CoA synthase.

## Orthologs
  polyketide synthase / 4-carboxy-3-alkylbut-2-enoyl-[acp] decarboxylase (aprG, curF, K27305)
  4-carboxy-3-alkylbut-2-enoyl-[acp] decarboxylase (pksI, corG, K15313)

## History
  EC 4.1.1.125 created 2023

## References
  Geders TW et al. Crystal structure of the ECH2 catalytic domain of CurF from Lyngbya majuscula. Insights into a decarboxylase involved in polyketide chain beta-branching. J Biol Chem 282:35954-63 (2007) PMID:17928301
  Erol O et al. Biosynthesis of the myxobacterial antibiotic corallopyronin A. Chembiochem 11:1253-65 (2010) PMID:20503218
  Grindberg RV et al. Single cell genome amplification accelerates identification of the apratoxin biosynthetic pathway from a complex microbial assemblage. PLoS One 6:e18565 (2011) PMID:21533272
